# PKA holoenzyme
KEGG network element N01542, Homo sapiens
Type: Reference

## Definition
PRKAR -| PKA

## Steps
Step 1: PRKAR (PRKAR1A, PRKAR2A, PRKAR1B, PRKAR2B) inhibits PKA (PRKACA, PRKACB, PRKACG).

## Genes
PRKAR1A; protein kinase cAMP-dependent type I regulatory subunit alpha (GeneID 5573)
PRKAR2A; protein kinase cAMP-dependent type II regulatory subunit alpha (GeneID 5576)
PRKAR1B; protein kinase cAMP-dependent type I regulatory subunit beta (GeneID 5575)
PRKAR2B; protein kinase cAMP-dependent type II regulatory subunit beta (GeneID 5577)
PRKACA; protein kinase cAMP-activated catalytic subunit alpha (GeneID 5566)
PRKACB; protein kinase cAMP-activated catalytic subunit beta (GeneID 5567)
PRKACG; protein kinase cAMP-activated catalytic subunit gamma (GeneID 5568)

## Network maps
CRH-ACTH-cortisol signaling (nt06310)

## References
Soberg K and Skalhegg BS. The Molecular Basis for Specificity at the Level of the Protein Kinase a Catalytic Subunit. Front Endocrinol (Lausanne) 9:538 (2018) PMID:30258407
